Reactions recorded in BMDB (Bos taurus)

DG(20:1(11Z)/20:2(11Z,14Z)/0:0) + Clupanodonyl CoA => TG(20:1(11Z)/20:2n6/22:5(7Z,10Z,13Z,16Z,19Z)) + Coenzyme A; enzyme: diacylglycerol o-acyltransferase 1
DG(20:1(11Z)/20:3(5Z,8Z,11Z)/0:0) + 5Z,8Z,11Z,14Z-eicosatetraenonyl-CoA => TG(20:1(11Z)/20:3(5Z,8Z,11Z)/20:4(5Z,8Z,11Z,14Z)) + Coenzyme A; enzyme: diacylglycerol o-acyltransferase 1
DG(20:1(11Z)/20:3(5Z,8Z,11Z)/0:0) + Erucoyl-CoA => TG(20:1(11Z)/20:3(5Z,8Z,11Z)/22:1(13Z)) + Coenzyme A; enzyme: diacylglycerol o-acyltransferase 1
DG(20:1(11Z)/20:3(5Z,8Z,11Z)/0:0) + Clupanodonyl CoA => TG(20:1(11Z)/20:3(5Z,8Z,11Z)/22:5(7Z,10Z,13Z,16Z,19Z)) + Coenzyme A; enzyme: diacylglycerol o-acyltransferase 1
DG(20:1(11Z)/20:3(8Z,11Z,14Z)/0:0) + 5Z,8Z,11Z,14Z-eicosatetraenonyl-CoA => TG(20:1(11Z)/20:3n6/20:4(5Z,8Z,11Z,14Z)) + Coenzyme A; enzyme: diacylglycerol o-acyltransferase 1
DG(20:1(11Z)/20:3(8Z,11Z,14Z)/0:0) + Erucoyl-CoA => TG(20:1(11Z)/20:3n6/22:1(13Z)) + Coenzyme A; enzyme: diacylglycerol o-acyltransferase 1
DG(20:1(11Z)/20:3(8Z,11Z,14Z)/0:0) + Clupanodonyl CoA => TG(20:1(11Z)/20:3n6/22:5(7Z,10Z,13Z,16Z,19Z)) + Coenzyme A; enzyme: diacylglycerol o-acyltransferase 1
DG(20:1(11Z)/20:4(5Z,8Z,11Z,14Z)/0:0) + 5Z,8Z,11Z,14Z-eicosatetraenonyl-CoA => TG(20:1(11Z)/20:4(5Z,8Z,11Z,14Z)/20:4(5Z,8Z,11Z,14Z)) + Coenzyme A; enzyme: diacylglycerol o-acyltransferase 1
DG(20:1(11Z)/20:4(5Z,8Z,11Z,14Z)/0:0) + Erucoyl-CoA => TG(20:1(11Z)/20:4(5Z,8Z,11Z,14Z)/22:1(13Z)) + Coenzyme A; enzyme: diacylglycerol o-acyltransferase 1
DG(20:1(11Z)/20:4(5Z,8Z,11Z,14Z)/0:0) + Clupanodonyl CoA => TG(20:1(11Z)/20:4(5Z,8Z,11Z,14Z)/22:5(7Z,10Z,13Z,16Z,19Z)) + Coenzyme A; enzyme: diacylglycerol o-acyltransferase 1
DG(20:1(11Z)/20:4(8Z,11Z,14Z,17Z)/0:0) + Erucoyl-CoA => TG(20:1(11Z)/20:4(8Z,11Z,14Z,17Z)/22:1(13Z)) + Coenzyme A; enzyme: diacylglycerol o-acyltransferase 1
DG(20:1(11Z)/20:4(8Z,11Z,14Z,17Z)/0:0) + Clupanodonyl CoA => TG(20:1(11Z)/20:4(8Z,11Z,14Z,17Z)/22:5(7Z,10Z,13Z,16Z,19Z)) + Coenzyme A; enzyme: diacylglycerol o-acyltransferase 1
DG(20:1(11Z)/20:5(5Z,8Z,11Z,14Z,17Z)/0:0) + Erucoyl-CoA => TG(20:1(11Z)/20:5(5Z,8Z,11Z,14Z,17Z)/22:1(13Z)) + Coenzyme A; enzyme: diacylglycerol o-acyltransferase 1
DG(20:1(11Z)/20:5(5Z,8Z,11Z,14Z,17Z)/0:0) + Clupanodonyl CoA => TG(20:1(11Z)/20:5(5Z,8Z,11Z,14Z,17Z)/22:5(7Z,10Z,13Z,16Z,19Z)) + Coenzyme A; enzyme: diacylglycerol o-acyltransferase 1
DG(20:1(11Z)/22:0/0:0) + Docosanoyl-CoA => TG(20:1(11Z)/22:0/22:0) + Coenzyme A; enzyme: diacylglycerol o-acyltransferase 1
DG(20:1(11Z)/22:0/0:0) + Erucoyl-CoA => TG(20:1(11Z)/22:0/22:1(13Z)) + Coenzyme A; enzyme: diacylglycerol o-acyltransferase 1
DG(20:1(11Z)/22:0/0:0) + Clupanodonyl CoA => TG(20:1(11Z)/22:0/22:5(7Z,10Z,13Z,16Z,19Z)) + Coenzyme A; enzyme: diacylglycerol o-acyltransferase 1
DG(20:1(11Z)/22:1(13Z)/0:0) + Erucoyl-CoA => TG(20:1(11Z)/22:1(13Z)/22:1(13Z)) + Coenzyme A; enzyme: diacylglycerol o-acyltransferase 1
DG(20:1(11Z)/22:1(13Z)/0:0) + Clupanodonyl CoA => TG(20:1(11Z)/22:1(13Z)/22:5(7Z,10Z,13Z,16Z,19Z)) + Coenzyme A; enzyme: diacylglycerol o-acyltransferase 1
DG(20:1(11Z)/22:2(13Z,16Z)/0:0) + Clupanodonyl CoA => TG(20:1(11Z)/22:2(13Z,16Z)/22:5(7Z,10Z,13Z,16Z,19Z)) + Coenzyme A; enzyme: diacylglycerol o-acyltransferase 1
DG(20:1(11Z)/22:4(7Z,10Z,13Z,16Z)/0:0) + Clupanodonyl CoA => TG(20:1(11Z)/22:4(7Z,10Z,13Z,16Z)/22:5(7Z,10Z,13Z,16Z,19Z)) + Coenzyme A; enzyme: diacylglycerol o-acyltransferase 1
DG(20:1(11Z)/22:5(4Z,7Z,10Z,13Z,16Z)/0:0) + Clupanodonyl CoA => TG(20:1(11Z)/22:5(4Z,7Z,10Z,13Z,16Z)/22:5(7Z,10Z,13Z,16Z,19Z)) + Coenzyme A; enzyme: diacylglycerol o-acyltransferase 1
DG(20:1(11Z)/22:5(7Z,10Z,13Z,16Z,19Z)/0:0) + Clupanodonyl CoA => TG(20:1(11Z)/22:5(7Z,10Z,13Z,16Z,19Z)/22:5(7Z,10Z,13Z,16Z,19Z)) + Coenzyme A; enzyme: diacylglycerol o-acyltransferase 1
DG(20:2(11Z,14Z)/20:2(11Z,14Z)/0:0) + 5Z,8Z,11Z,14Z-eicosatetraenonyl-CoA => TG(20:2n6/20:2n6/20:4(5Z,8Z,11Z,14Z)) + Coenzyme A; enzyme: diacylglycerol o-acyltransferase 1
DG(20:2(11Z,14Z)/20:2(11Z,14Z)/0:0) + Clupanodonyl CoA => TG(20:2n6/20:2n6/22:5(7Z,10Z,13Z,16Z,19Z)) + Coenzyme A; enzyme: diacylglycerol o-acyltransferase 1
DG(20:2(11Z,14Z)/20:3(5Z,8Z,11Z)/0:0) + 5Z,8Z,11Z,14Z-eicosatetraenonyl-CoA => TG(20:2n6/20:3(5Z,8Z,11Z)/20:4(5Z,8Z,11Z,14Z)) + Coenzyme A; enzyme: diacylglycerol o-acyltransferase 1
DG(20:2(11Z,14Z)/20:3(5Z,8Z,11Z)/0:0) + Clupanodonyl CoA => TG(20:2n6/20:3(5Z,8Z,11Z)/22:5(7Z,10Z,13Z,16Z,19Z)) + Coenzyme A; enzyme: diacylglycerol o-acyltransferase 1
DG(20:2(11Z,14Z)/20:3(8Z,11Z,14Z)/0:0) + 5Z,8Z,11Z,14Z-eicosatetraenonyl-CoA => TG(20:2n6/20:3n6/20:4(5Z,8Z,11Z,14Z)) + Coenzyme A; enzyme: diacylglycerol o-acyltransferase 1
DG(20:2(11Z,14Z)/20:3(8Z,11Z,14Z)/0:0) + Clupanodonyl CoA => TG(20:2n6/20:3n6/22:5(7Z,10Z,13Z,16Z,19Z)) + Coenzyme A; enzyme: diacylglycerol o-acyltransferase 1
DG(20:2(11Z,14Z)/20:4(5Z,8Z,11Z,14Z)/0:0) + 5Z,8Z,11Z,14Z-eicosatetraenonyl-CoA => TG(20:2n6/20:4(5Z,8Z,11Z,14Z)/20:4(5Z,8Z,11Z,14Z)) + Coenzyme A; enzyme: diacylglycerol o-acyltransferase 1
DG(20:2(11Z,14Z)/20:4(5Z,8Z,11Z,14Z)/0:0) + Clupanodonyl CoA => TG(20:2n6/20:4(5Z,8Z,11Z,14Z)/22:5(7Z,10Z,13Z,16Z,19Z)) + Coenzyme A; enzyme: diacylglycerol o-acyltransferase 1
DG(20:2(11Z,14Z)/20:4(8Z,11Z,14Z,17Z)/0:0) + Clupanodonyl CoA => TG(20:2n6/20:4(8Z,11Z,14Z,17Z)/22:5(7Z,10Z,13Z,16Z,19Z)) + Coenzyme A; enzyme: diacylglycerol o-acyltransferase 1
DG(20:2(11Z,14Z)/20:5(5Z,8Z,11Z,14Z,17Z)/0:0) + Clupanodonyl CoA => TG(20:2n6/20:5(5Z,8Z,11Z,14Z,17Z)/22:5(7Z,10Z,13Z,16Z,19Z)) + Coenzyme A; enzyme: diacylglycerol o-acyltransferase 1
DG(20:2(11Z,14Z)/22:0/0:0) + Clupanodonyl CoA => TG(20:2n6/22:0/22:5(7Z,10Z,13Z,16Z,19Z)) + Coenzyme A; enzyme: diacylglycerol o-acyltransferase 1
DG(20:2(11Z,14Z)/22:1(13Z)/0:0) + Clupanodonyl CoA => TG(20:2n6/22:1(13Z)/22:5(7Z,10Z,13Z,16Z,19Z)) + Coenzyme A; enzyme: diacylglycerol o-acyltransferase 1
DG(20:2(11Z,14Z)/22:2(13Z,16Z)/0:0) + Clupanodonyl CoA => TG(20:2n6/22:2(13Z,16Z)/22:5(7Z,10Z,13Z,16Z,19Z)) + Coenzyme A; enzyme: diacylglycerol o-acyltransferase 1
DG(20:2(11Z,14Z)/22:4(7Z,10Z,13Z,16Z)/0:0) + Clupanodonyl CoA => TG(20:2n6/22:4(7Z,10Z,13Z,16Z)/22:5(7Z,10Z,13Z,16Z,19Z)) + Coenzyme A; enzyme: diacylglycerol o-acyltransferase 1
DG(20:2(11Z,14Z)/22:5(4Z,7Z,10Z,13Z,16Z)/0:0) + Clupanodonyl CoA => TG(20:2n6/22:5(4Z,7Z,10Z,13Z,16Z)/22:5(7Z,10Z,13Z,16Z,19Z)) + Coenzyme A; enzyme: diacylglycerol o-acyltransferase 1
DG(20:2(11Z,14Z)/22:5(7Z,10Z,13Z,16Z,19Z)/0:0) + Clupanodonyl CoA => TG(20:2n6/22:5(7Z,10Z,13Z,16Z,19Z)/22:5(7Z,10Z,13Z,16Z,19Z)) + Coenzyme A; enzyme: diacylglycerol o-acyltransferase 1
DG(20:3(5Z,8Z,11Z)/20:3(5Z,8Z,11Z)/0:0) + 5Z,8Z,11Z,14Z-eicosatetraenonyl-CoA => TG(20:3(5Z,8Z,11Z)/20:3(5Z,8Z,11Z)/20:4(5Z,8Z,11Z,14Z)) + Coenzyme A; enzyme: diacylglycerol o-acyltransferase 1
DG(20:3(5Z,8Z,11Z)/20:3(5Z,8Z,11Z)/0:0) + Erucoyl-CoA => TG(20:3(5Z,8Z,11Z)/20:3(5Z,8Z,11Z)/22:1(13Z)) + Coenzyme A; enzyme: diacylglycerol o-acyltransferase 1
DG(20:3(5Z,8Z,11Z)/20:3(5Z,8Z,11Z)/0:0) + Clupanodonyl CoA => TG(20:3(5Z,8Z,11Z)/20:3(5Z,8Z,11Z)/22:5(7Z,10Z,13Z,16Z,19Z)) + Coenzyme A; enzyme: diacylglycerol o-acyltransferase 1
DG(20:3(5Z,8Z,11Z)/20:3(8Z,11Z,14Z)/0:0) + 5Z,8Z,11Z,14Z-eicosatetraenonyl-CoA => TG(20:3(5Z,8Z,11Z)/20:3n6/20:4(5Z,8Z,11Z,14Z)) + Coenzyme A; enzyme: diacylglycerol o-acyltransferase 1
DG(20:3(5Z,8Z,11Z)/20:3(8Z,11Z,14Z)/0:0) + Erucoyl-CoA => TG(20:3(5Z,8Z,11Z)/20:3n6/22:1(13Z)) + Coenzyme A; enzyme: diacylglycerol o-acyltransferase 1
DG(20:3(5Z,8Z,11Z)/20:3(8Z,11Z,14Z)/0:0) + Clupanodonyl CoA => TG(20:3(5Z,8Z,11Z)/20:3n6/22:5(7Z,10Z,13Z,16Z,19Z)) + Coenzyme A; enzyme: diacylglycerol o-acyltransferase 1
DG(20:3(5Z,8Z,11Z)/20:4(5Z,8Z,11Z,14Z)/0:0) + 5Z,8Z,11Z,14Z-eicosatetraenonyl-CoA => TG(20:3(5Z,8Z,11Z)/20:4(5Z,8Z,11Z,14Z)/20:4(5Z,8Z,11Z,14Z)) + Coenzyme A; enzyme: diacylglycerol o-acyltransferase 1
DG(20:3(5Z,8Z,11Z)/20:4(5Z,8Z,11Z,14Z)/0:0) + Erucoyl-CoA => TG(20:3(5Z,8Z,11Z)/20:4(5Z,8Z,11Z,14Z)/22:1(13Z)) + Coenzyme A; enzyme: diacylglycerol o-acyltransferase 1
DG(20:3(5Z,8Z,11Z)/20:4(5Z,8Z,11Z,14Z)/0:0) + Clupanodonyl CoA => TG(20:3(5Z,8Z,11Z)/20:4(5Z,8Z,11Z,14Z)/22:5(7Z,10Z,13Z,16Z,19Z)) + Coenzyme A; enzyme: diacylglycerol o-acyltransferase 1
DG(20:3(5Z,8Z,11Z)/20:4(8Z,11Z,14Z,17Z)/0:0) + Erucoyl-CoA => TG(20:3(5Z,8Z,11Z)/20:4(8Z,11Z,14Z,17Z)/22:1(13Z)) + Coenzyme A; enzyme: diacylglycerol o-acyltransferase 1
DG(20:3(5Z,8Z,11Z)/20:4(8Z,11Z,14Z,17Z)/0:0) + Clupanodonyl CoA => TG(20:3(5Z,8Z,11Z)/20:4(8Z,11Z,14Z,17Z)/22:5(7Z,10Z,13Z,16Z,19Z)) + Coenzyme A; enzyme: diacylglycerol o-acyltransferase 1
DG(20:3(5Z,8Z,11Z)/20:5(5Z,8Z,11Z,14Z,17Z)/0:0) + Erucoyl-CoA => TG(20:3(5Z,8Z,11Z)/20:5(5Z,8Z,11Z,14Z,17Z)/22:1(13Z)) + Coenzyme A; enzyme: diacylglycerol o-acyltransferase 1
DG(20:3(5Z,8Z,11Z)/20:5(5Z,8Z,11Z,14Z,17Z)/0:0) + Clupanodonyl CoA => TG(20:3(5Z,8Z,11Z)/20:5(5Z,8Z,11Z,14Z,17Z)/22:5(7Z,10Z,13Z,16Z,19Z)) + Coenzyme A; enzyme: diacylglycerol o-acyltransferase 1
DG(20:3(5Z,8Z,11Z)/22:0/0:0) + Erucoyl-CoA => TG(20:3(5Z,8Z,11Z)/22:0/22:1(13Z)) + Coenzyme A; enzyme: diacylglycerol o-acyltransferase 1
DG(20:3(5Z,8Z,11Z)/22:0/0:0) + Clupanodonyl CoA => TG(20:3(5Z,8Z,11Z)/22:0/22:5(7Z,10Z,13Z,16Z,19Z)) + Coenzyme A; enzyme: diacylglycerol o-acyltransferase 1
DG(20:3(5Z,8Z,11Z)/22:1(13Z)/0:0) + Erucoyl-CoA => TG(20:3(5Z,8Z,11Z)/22:1(13Z)/22:1(13Z)) + Coenzyme A; enzyme: diacylglycerol o-acyltransferase 1
DG(20:3(5Z,8Z,11Z)/22:1(13Z)/0:0) + Clupanodonyl CoA => TG(20:3(5Z,8Z,11Z)/22:1(13Z)/22:5(7Z,10Z,13Z,16Z,19Z)) + Coenzyme A; enzyme: diacylglycerol o-acyltransferase 1
DG(20:3(5Z,8Z,11Z)/22:2(13Z,16Z)/0:0) + Clupanodonyl CoA => TG(20:3(5Z,8Z,11Z)/22:2(13Z,16Z)/22:5(7Z,10Z,13Z,16Z,19Z)) + Coenzyme A; enzyme: diacylglycerol o-acyltransferase 1
DG(20:3(5Z,8Z,11Z)/22:4(7Z,10Z,13Z,16Z)/0:0) + Clupanodonyl CoA => TG(20:3(5Z,8Z,11Z)/22:4(7Z,10Z,13Z,16Z)/22:5(7Z,10Z,13Z,16Z,19Z)) + Coenzyme A; enzyme: diacylglycerol o-acyltransferase 1
DG(20:3(5Z,8Z,11Z)/22:5(4Z,7Z,10Z,13Z,16Z)/0:0) + Clupanodonyl CoA => TG(20:3(5Z,8Z,11Z)/22:5(4Z,7Z,10Z,13Z,16Z)/22:5(7Z,10Z,13Z,16Z,19Z)) + Coenzyme A; enzyme: diacylglycerol o-acyltransferase 1
DG(20:3(5Z,8Z,11Z)/22:5(7Z,10Z,13Z,16Z,19Z)/0:0) + Clupanodonyl CoA => TG(20:3(5Z,8Z,11Z)/22:5(7Z,10Z,13Z,16Z,19Z)/22:5(7Z,10Z,13Z,16Z,19Z)) + Coenzyme A; enzyme: diacylglycerol o-acyltransferase 1